Organism: Escherichia coli K-12 MG1655
Source: sRNATarBase 3

Repressed targets (3):
- dpiB (citA), sensor histidine kinase DpiB: mRNA target, target positions -37..-26; sRNA positions 46..57
- chiP, chitooligosaccharide outer membrane channel: mRNA target, target positions 45..56; sRNA positions 81..92
- chbC, N,N'-diacetylchitobiose-specific PTS enzyme IIC component: mRNA target

Small RNA: chiX
Regulator gene: ncRNA
